L-asparagine biosynthesis I
GO-CAM causal activity model. Organism: Saccharomyces cerevisiae S288C.
Gene products: AAT1, AAT2, ASN1, ASN2

Steps, upstream to downstream:
1. L-aspartate:2-oxoglutarate transaminase activity, enabled by AAT1 [automatically integrated combinatorial: GO_REF:0000123]
   oxaloacetate(2-) + L-glutamate(1-) => 2-oxoglutarate(2-) + L-aspartate(1-) [GO_REF:0000123]
   occurs in: cytosol [GO_REF:0000123]
   part of: L-asparagine biosynthetic process [GO_REF:0000123]
   provides input for step 4 (ASN1 asparagine synthase (glutamine-hydrolyzing) activity) [automatically integrated combinatorial: GO_REF:0000123]; step 3 (ASN2 asparagine synthase (glutamine-hydrolyzing) activity) [automatically integrated combinatorial: GO_REF:0000123]
2. L-aspartate:2-oxoglutarate transaminase activity, enabled by AAT2 [automatically integrated combinatorial: GO_REF:0000123]
   L-glutamate(1-) + oxaloacetate(2-) => L-aspartate(1-) + 2-oxoglutarate(2-) [GO_REF:0000123]
   occurs in: cytosol [GO_REF:0000123]
   part of: L-asparagine biosynthetic process [GO_REF:0000123]
   provides input for step 4 (ASN1 asparagine synthase (glutamine-hydrolyzing) activity) [automatically integrated combinatorial: GO_REF:0000123]; step 3 (ASN2 asparagine synthase (glutamine-hydrolyzing) activity) [automatically integrated combinatorial: GO_REF:0000123]
3. asparagine synthase (glutamine-hydrolyzing) activity, enabled by ASN2 [automatically integrated combinatorial: GO_REF:0000123]
   L-aspartate(1-) + L-glutamine zwitterion + ATP(4-) + water => diphosphoric acid + L-asparagine zwitterion + hydron + L-glutamate(1-) + adenosine 5'-monophosphate(2-) [GO_REF:0000123]
   occurs in: cytosol [GO_REF:0000123]
   part of: L-asparagine biosynthetic process [GO_REF:0000123]
4. asparagine synthase (glutamine-hydrolyzing) activity, enabled by ASN1 [automatically integrated combinatorial: GO_REF:0000123]
   water + L-aspartate(1-) + ATP(4-) + L-glutamine zwitterion => hydron + diphosphoric acid + L-glutamate(1-) + adenosine 5'-monophosphate(2-) + L-asparagine zwitterion [GO_REF:0000123]
   occurs in: cytosol [GO_REF:0000123]
   part of: L-asparagine biosynthetic process [GO_REF:0000123]